The Acyl-CoA Thioesterase (ACoA-T) Family (TC 4.C.3)
====================================================

Transporter Classification Database family. Class 4: Group Translocators; subclass 4.C: Acyl CoA ligase-coupled transporters. Superfamily: Hydrolase Superfamily.

Peroxisomes metabolize a variety of lipids, acting as a chain-shortening system that produces acyl-CoAs of varying chain lengths, including acetyl-CoA and propionyl-CoA. Peroxisomes contain carnitine acetyltransferase (CRAT) and carnitine octanoyltransferase (CROT) that produce carnitine esters for transport out of peroxisomes, together with recently characterized acyl-CoA thioesterases (ACOTs) that produce free fatty acids. Westin et al. (2008) performed tissue expression profiling of the short- and medium-chain carnitine acyltransferases Crat, Crot and the short- and medium-chain thioesterases (Acot12) and (Acot5). They provided evidence that these enzymes are largely expressed in different tissues and do not compete for the same substrates. Rather, they provide complementary systems for transport of metabolites across the peroxisomal membrane. This may explain earlier observed tissue differences in peroxisomal production of acetyl-CoA/acetyl-carnitine/acetate and underscores the differences in peroxisome function in various organs.

Peroxisomes perform β-oxidation of a variety of long chain aliphatic, branched, and aromatic carboxylic acids. Import of substrates into peroxisomes for β-oxidation is mediated by ATP binding cassette (ABC) transporter proteins of subfamily D, which includes the human adrenoleukodystropy protein (ALDP TC# 3.A.1.203.3) defective in X-linked adrenoleukodystrophy (X-ALD). Whether substrates are transported as CoA esters or free acids has been a matter of debate. Using COMATOSE (CTS; TC#3.A.1.203.5), a plant representative of the ABCD family. De Marcos Lousa et al. (2013) demonstrated that there is a functional and physical interaction between the ABC transporter and the peroxisomal long chain acyl-CoA synthetases (LACS)6 and 7. CTS possess fatty acyl-CoA thioesterase activity which is stimulated by ATP. A mutant, in which Serine 810 is replaced by asparagine (S810N) is defective in fatty acid degradation in vivo, retains ATPase activity but has strongly reduced thioesterase activity, providing evidence for the biological relevance of this activity. Thus, CTS, and most likely the other ABCD family members, represent rare examples of polytopic membrane proteins with an intrinsic additional enzymatic function that may regulate the entry of substrates into the β-oxidation pathway. The cleavage of CoA raises questions about the side of the membrane where this occurs.

The reaction catalyzed by Acyl-CoA thioesterase (thioester hydrolase) is:

Acyl-CoA → Fatty Acid Coenzyme A